Possible Homo sapiens genes, matched automatically to the figure's text: IRS1, INSR, PPA2, TLR4
Possible Mus musculus genes, matched automatically to the figure's text: Irs1, Insr, Acc, Ppa2, Tlr4

Caption: Glucose uptake in the skeletal muscle cell under physiological conditions mediated by the insulin pathway (A) Altered disrupted glucose uptake during insulin resistance pathology related to an overnutrition state and the main related contributors. (B) 1) lipid intermediates such as DAG, ceramides, and AcC which have been associated with altered activity of IRS1 and AKT. 2) UPR activation during ER stress with a not clear subjacent mechanism, but proposals include JNK activation which affects insulin signaling. 3) Mitochondrial dysfunction is related to altered fatty acid oxidation and increased ROS production. 4) Altered MAMs that affect the signal transduction between ER and mitochondria. Image created with BioRender.com.
Paper: Role of mitochondria-associated endoplasmic reticulum membranes in insulin sensitivity, energy metabolism, and contraction of skeletal muscle. Bianca Nieblas, et al. Front Mol Biosci. 2022;9:959844. PMC9585326, F1
Pathway figure: Mitochondria-associated endoplasmic reticulum membranes in insulin sensitivity, energy metabolism, and contraction of skeletal muscle
